EC 1.1.1.31: 3-hydroxyisobutyrate dehydrogenase (BRENDA) (part 2 of 2)
Reaction: 3-hydroxy-2-methylpropanoate + NAD+ = 2-Methyl-3-oxopropanoate + NADH + H+

Expression:
- down-regulated (HIBADH is downregulated in low-motility sperm, and is enriched expressed during human spermiogenesis); Homo sapiens [Tasi 2013]
- up-regulated (HIBADH is downregulated in low-motility sperm, and is enriched expressed during human spermiogenesis); Homo sapiens [Tasi 2013]

Localisation:
- subcellular enzyme expression analysis, overview; Rattus norvegicus [Murin 2008]
- the enzyme is located at the mid-piece (a specialized development from the mitochondria) of elongating, elongated, and mature sperm; Homo sapiens [Tasi 2013]
- mitochondrion; Rattus norvegicus, Homo sapiens [Murin 2008, Tasi 2013]

Source tissue:
- HIBADH is downregulated in low-motility sperm, and is enriched expressed during human spermiogenesis, quantitative RT-PCR expression analysis, overview; Homo sapiens [Tasi 2013]
- cell type-specific enzyme expression analysis, immunofluorescence labeling, overview; Rattus norvegicus [Murin 2008]
- astroglial cell (astroglia-rich primary culture from neonatal rats); Rattus norvegicus [Murin 2008]
- brain; Rattus norvegicus [Murin 2008]
- cell culture (astroglia-rich primary culture from neonatal rats); Rattus norvegicus [Murin 2008]
- cerebellum; Homo sapiens [Tasi 2013]
- fibroblast; Homo sapiens [Loupatty 2006]
- heart; Sus scrofa, Homo sapiens [Robinson 1956, Tasi 2013]
- kidney; Sus scrofa, Homo sapiens [Hasegawa 1981a, Robinson 1956, Tasi 2013]
- liver; Oryctolagus cuniculus, Sus scrofa, Bos taurus, Homo sapiens [Rougraff 1988, Hasegawa 1981a, Robinson 1956, Hawes 2000, Chowdhury 1996, Tasi 2013]
- neuron; Rattus norvegicus [Murin 2008]
- neuronal cell; Homo sapiens [Tasi 2013]
- placenta; Homo sapiens [Tasi 2013]
- skeletal muscle; Homo sapiens [Tasi 2013]
- sperm (elongating, elongated, and mature sperm); Homo sapiens [Tasi 2013]
- testis; Homo sapiens [Tasi 2013]
- uterus; Homo sapiens [Tasi 2013]

Variants:
- D244A (the mutant shows strong reduction in the activity compared to the wild type enzyme); Mycobacterium tuberculosis [Srikalaivani 2018]
- D275A (the mutant shows a marginal loss of activity compared to the wild type enzyme); Mycobacterium tuberculosis [Srikalaivani 2018]
- D33R (higher affinity to cofactor NADP+ than to natural cofactor NAD+); Rattus norvegicus [Hawes 1996]
- F236A (the mutant shows reduction in the activity compared to the wild type enzyme); Mycobacterium tuberculosis [Srikalaivani 2018]
- K168A (inactive); Mycobacterium tuberculosis [Srikalaivani 2018]
- N172A (the mutant shows dramatic reduction in the activity compared to the wild type enzyme); Mycobacterium tuberculosis [Srikalaivani 2018]
- S119A (inactive); Mycobacterium tuberculosis [Srikalaivani 2018]
- T207A (the mutant shows reduction in the activity compared to the wild type enzyme); Mycobacterium tuberculosis [Srikalaivani 2018]
- W211A (the mutant shows dramatic reduction in the activity compared to the wild type enzyme); Mycobacterium tuberculosis [Srikalaivani 2018]

Subunits:
- hydroxybutyrate dehydrogenase and 3-hydroxyisobutyrate dehydrogenase activity; Cereibacter sphaeroides [Worral 1987]
- x * 25000, SDS-PAGE; Pseudomonas denitrificans (nom. rej.) [Lee 2014]
- x * 30000, SDS-PAGE; Pseudomonas denitrificans (nom. rej.) [Zhou 2013]
- x * 30280, deduced from gene sequence, x * 30300, SDS-PAGE; Pseudomonas putida [Chowdhury 2003]
- x * 32000, SDS-PAGE; Bacillus cereus [Yao 2009]
- homodimer; Oryctolagus cuniculus, Diutina rugosa [Chowdhury 1996]
- homodimer (2 * 30875, calculated from amino acid sequence); Mycobacterium tuberculosis [Srikalaivani 2018]
- homodimer (alpha2, 2 * 34000, SDS-PAGE); Oryctolagus cuniculus [Rougraff 1988]
- homodimer (alpha2, 2 * 40000, SDS-PAGE); Diutina rugosa [Hasegawa 1981b]
- homodimer 2 * 32700, calculated from amino acid sequence; Bacillus cereus [Park 2016]
- homotetramer; Arabidopsis thaliana [Schertl 2017]
- tetramer (alpha4, 4 * 30000, SDS-PAGE); Pseudomonas putida [Chowdhury 1996]

Molecular weight:
- 120000 Da (gel filtration); Pseudomonas putida [Chowdhury 1996]
- 150000 Da (gel filtration); Arabidopsis thaliana [Schertl 2017]
- 25000 Da (x * 25000, SDS-PAGE); Pseudomonas denitrificans (nom. rej.) [Lee 2014]
- 30000 Da (alpha4, 4 * 30000, SDS-PAGE); Pseudomonas putida [Chowdhury 1996]
- 30000 Da (x * 30000, SDS-PAGE); Pseudomonas denitrificans (nom. rej.) [Zhou 2013]
- 30280 Da (x * 30280, deduced from gene sequence, x * 30300, SDS-PAGE); Pseudomonas putida [Chowdhury 2003]
- 30300 Da (x * 30280, deduced from gene sequence, x * 30300, SDS-PAGE); Pseudomonas putida [Chowdhury 2003]
- 32000 Da (gel filtration); Bacillus cereus [Yao 2009]
- 32700; Bacillus cereus [Park 2016]
- 34000 Da (alpha2, 2 * 34000, SDS-PAGE); Oryctolagus cuniculus [Rougraff 1988]
- 37400 Da (calculated from sequence); Arabidopsis thaliana [Schertl 2017]
- 40000 Da (alpha2, 2 * 40000, SDS-PAGE); Diutina rugosa [Hasegawa 1981b]
- 65000 gel filtration; Bacillus cereus [Park 2016]
- 66000 Da (gel filtration); Mycobacterium tuberculosis [Srikalaivani 2018]
- 74000 Da; Oryctolagus cuniculus [Chowdhury 1996]
- 74000 Da (gel filtration); Oryctolagus cuniculus [Rougraff 1988]
- 80000 Da; Diutina rugosa [Chowdhury 1996]
- 80000 Da (gel filtration); Diutina rugosa [Hasegawa 1981b]

pH optimum:
- 10; Pseudomonas putida [Chowdhury 1996]
- 10 (assay at); Homo sapiens [Tasi 2013]
- 11; Mycobacterium tuberculosis [Srikalaivani 2018]
- 8.5; Arabidopsis thaliana [Schertl 2017]
- 8.5 (assay at); Bacillus cereus [Yao 2009]
- 8.6; Cereibacter sphaeroides [Worral 1987]
- 8.8-9; Bacillus cereus [Yao 2009]
- 8.8-9 (oxidation of 3-hydroxypropionate by 3-HIBADH); Bacillus cereus [Yao 2009]
- 9; Sus scrofa, Pseudomonas denitrificans (nom. rej.) [Robinson 1956, Lee 2014, Zhou 2013]
- 9-10.5; Diutina rugosa [Chowdhury 1996]
- 9-11; Oryctolagus cuniculus [Rougraff 1988, Chowdhury 1996]

pH range:
- 7-10; Bacillus cereus [Yao 2009]
- 7-10 (oxidation of 3-hydroxypropionate by 3-HIBADH); Bacillus cereus [Yao 2009]
- 7-11; Sus scrofa [Robinson 1956]
- 7-11.5; Oryctolagus cuniculus [Rougraff 1988]
- 7.5-9.5 (pH 7.5: about 50% of maximal activity, pH 9.5: about 50% of maximal activity); Arabidopsis thaliana [Schertl 2017]
- 8-10 (approximately 40% of the activity is retained at pH 11.0. At pH 7.0, the activity is reduced to 30% of the activity observed at pH 9.0); Pseudomonas denitrificans (nom. rej.) [Lee 2014]
- 8-10 (more than 60% activity between pH 8.0 and 10.0); Pseudomonas denitrificans (nom. rej.) [Zhou 2013]
- 8-9 (high activity between pH 8.0 and 9.0); Arabidopsis thaliana [Schertl 2017]

Temperature optimum:
- 20 °C (assay at); Homo sapiens [Tasi 2013]
- 30 °C; Pseudomonas denitrificans (nom. rej.) [Zhou 2013]
- 37 °C; Bacillus cereus, Pseudomonas denitrificans (nom. rej.) [Yao 2009, Lee 2014]
- 37 °C (assay at); Bacillus cereus [Yao 2009]
- 40 °C; Arabidopsis thaliana [Schertl 2017]
- 40 °C (the optimum activity is at about 40°C. Above 50°C, the enzyme activity declines); Arabidopsis thaliana [Schertl 2017]

Temperature range:
- 20-45 °C (high activity between 20 and 45°C); Arabidopsis thaliana [Schertl 2017]
- 20-55 °C (20°C: about 90% of maximal activity, 50°C: about 60% of maximal activity); Arabidopsis thaliana [Schertl 2017]
- 25-40 °C (more than 80% activity between 25°C and 40°C); Pseudomonas denitrificans (nom. rej.) [Zhou 2013]
- 30-45 °C (more than 50% activity between 30 and 40°C. Approximately 80% of the activity is lost at 45°C); Pseudomonas denitrificans (nom. rej.) [Lee 2014]
- 35-45 °C (shows more than 90% of its optimized activity); Bacillus cereus [Yao 2009]

pH stability:
- 4.5-7.3; Diutina rugosa [Chowdhury 1996]
- 5.7-9.3; Pseudomonas putida [Chowdhury 1996]
- 7-11.5; Oryctolagus cuniculus [Chowdhury 1996]

Thermal stability:
- 34.5 °C (at pH 11.0, the melting temperature is 34.5°C); Mycobacterium tuberculosis [Srikalaivani 2018]
- 45 °C (enzyme activity is not decreased during preincubation at 45°C within 30 min, but preincubation at 55°C in 3 min can significantly denaturate and deactivate the enzyme); Bacillus cereus [Yao 2009]
- 45 °C (stable at 45°C for 30 min, about 40% activity after 3 min at 55°C); Bacillus cereus [Yao 2009]

Storage:
- -20°C, 50 mM Tris-HCl buffer, pH 8.5, 2 mM EDTA, 2 mM DTT, 50% glycerol; Bacillus cereus [Yao 2009]

Crystal structure:
- native enzyme, the holoenzyme, binary complexes with NAD+, (S)-3-hydroxyisobutyrate, (R)-3-hydroxyisobutyrate, L-serine and 3-hydroxypropanoic acid and ternary complexes involving the substrates and NAD+, microbatch-under-oil method, using 0.02 M MgCl2, 0.1 M HEPES (pH 7.5), 22% (w/v) polyacrylic acid sodium salt 5100; Mycobacterium tuberculosis [Srikalaivani 2018]
- powdered ammonium sulfate is added to the enzyme solution until it becomes slightly turbid, after 4 days crystallization is complete; Diutina rugosa [Hasegawa 1981b]

Cloning:
- expressed in Escherichia coli; Homo sapiens [Loupatty 2006]
- expressed in Escherichia coli BL21 (DE3); Bacillus cereus [Yao 2009]
- expressed in Escherichia coli BL21(DE3) cells; Bacillus cereus, Pseudomonas denitrificans (nom. rej.) [Park 2016, Lee 2014, Zhou 2013]
- expressed in Escherichia coli BL21(lambdaDE3) cells; Mycobacterium tuberculosis [Srikalaivani 2018]
- expression in Escherichia coli; Homo sapiens, Rattus norvegicus [Hawes 2000]
- MmsB gene, overexpression in Escherichia coli strain BL21, subcloning in strain DH5alpha; Bacillus cereus [Yao 2009]
- pEB81 recombinant vector introduced into Escherichia coli BL21 to overexpress 3-HIBADH protein; Bacillus cereus [Yao 2009]

Purification:
- 96fold purified at 4°C by ammonium sulfate fractionation and gel filtration; Bacillus cereus [Yao 2009]
- affinity chromatography; Homo sapiens [Loupatty 2006]
- ammonium sulfate precipitation, hydrophobic interaction chromatography (Phenyl-Sepharose), anion exchange chromatography; Bacillus cereus [Yao 2009]
- native enzyme 100fold by ammonium sulfate fractionation, and hydrophobic interaction and anion exchange chromatography; Bacillus cereus [Yao 2009]
- Ni-NTA column chromatography and Superdex 200 gel filtration; Pseudomonas denitrificans (nom. rej.) [Lee 2014]
- Ni-NTA column chromatography, Mono Q column chromatography, and Superdex 200 gel filtration; Bacillus cereus [Park 2016]
- Ni-NTA resin column chromatography; Pseudomonas denitrificans (nom. rej.), Mycobacterium tuberculosis [Zhou 2013, Srikalaivani 2018]

Application:
- 3-HIBADH may play a role in biosynthesis of 3-hydroxypropionate as a biological source; Bacillus cereus [Yao 2009]

Names used:
- 3-HIBADH; Bacillus cereus [Yao 2009]
- 3-hydroxyisobutyrate dehydrogenase (cf. EC1.1.1.59, wide substrate specificity (hydroxyacid derivatives)); Bacillus cereus [Yao 2009]
- 3-hydroxyisobutyrate dehydrogenase-I; Pseudomonas denitrificans (nom. rej.) [Lee 2014]
- 3-hydroxyisobutyric acid dehydrogenase; Mycobacterium tuberculosis [Srikalaivani 2018]
- 3HIBDH-IV; Pseudomonas denitrificans (nom. rej.) [Zhou 2013]
- 3HIBDHI; Pseudomonas denitrificans (nom. rej.) [Lee 2014]
- At4g20930; Arabidopsis thaliana [Schertl 2017]
- AtHDH1; Arabidopsis thaliana [Schertl 2017]
- HDH1; Arabidopsis thaliana [Schertl 2017]
- HIBADH; Homo sapiens, Bacillus cereus, Mycobacterium tuberculosis [Loupatty 2006, Tasi 2013, Park 2016, Srikalaivani 2018]
- HIBDH; Rattus norvegicus [Murin 2008]

KM (mM):
- 0.274 NAD+ at pH 10.0, temperature not specified in the publication; Bacillus cereus [Park 2016]
- 0.652 (S)-3-hydroxyisobutyrate at pH 10.0, temperature not specified in the publication; Bacillus cereus [Park 2016]

kcat (1/s):
- 15.1 NAD+ at pH 10.0, temperature not specified in the publication; Bacillus cereus [Park 2016]
- 24.1 (S)-3-hydroxyisobutyrate at pH 10.0, temperature not specified in the publication; Bacillus cereus [Park 2016]

pH Range:
- 10 11; Bacillus cereus [Park 2016]

kcat/KM (1/mM/s):
- 37.1 (S)-3-hydroxyisobutyrate at pH 10.0, temperature not specified in the publication; Bacillus cereus [Park 2016]
- 55.1 NAD+ at pH 10.0, temperature not specified in the publication; Bacillus cereus [Park 2016]

References:
[Worral 1987] Worral, E.B.; Gassain, S.; Cox, D.J.; Sugden, M.C.; Palmer, T.N. 3-Hydroxyisobutyrate dehydrogenase, an impurity in commercial 3-hydroxybutyrate dehydrogenase (1987), Biochem. J., 241, 297-300.
[Rougraff 1988] Rougraff, P.M.; Paxton, R.; Kuntz, M.J.; Crabb, D.W.; Harris, R.A Purification and characterization of 3-hydroxyisobutyrate dehydrogenase from rat liver (1988), J. Biol. Chem., 263, 327-331.
[Hasegawa 1981a] Hasegawa, J Distribution in organisms and stereospecificity of beta-hydroxyisobutyrate dehydrogenase (1981), Agric. Biol. Chem., 45, 2899-2901.
[Hasegawa 1981b] Hasegawa, J Purification, crystallization and some properties of beta-hydroxyisobutyrate dehydrogenase from candida rugosa IFO 0750 (1981), Agric. Biol. Chem., 45, 2805-2814.
[Robinson 1956] Robinson, W.G.; Coon, M.J. The purification and properties of beta-hydroxyisobutyrate dehydrogenase (1956), J. Biol. Chem., 225, 511-521.
[Hawes 2000] Hawes, J.W.; Crabb, D.W.; Chan, R.J.; Rougraff, P.M.; Paxton, R.; Harris, R.A. Mammalien 3-hydroxyisobutyrate dehydrogenase (2000), Methods Enzymol., 324, 218-228.
[Chowdhury 1996] Chowdhury, E.K.; Nagata, S.; Misono, H. 3-Hydroxyisobutyrate dehydrogenase from Pseudomonas putida E23: purification and characterization (1996), Biosci. Biotechnol. Biochem., 60, 2043-2047.
[Hawes 1996] Hawes, J.W.; Harper, E.T.; Crabb, D.W.; Harris, R.A. Structural and mechanistic aspects of a new family of dehydrogenases, the beta-hydroxyacid dehydrogenases (1996), Adv. Exp. Med. Biol., 414, 395-402.
[Chowdhury 2003] Chowdhury, E.K.; Akaishi, Y.; Nagata, S.; Misono, H. Cloning and overexpression of the 3-hydroxyisobutyrate dehydrogenase gene from Pseudomonas putida E23 (2003), Biosci. Biotechnol. Biochem., 67, 438-441.
[Loupatty 2006] Loupatty, F.J.; van der Steen, A.; Ijlst, L.; Ruiter, J.P.; Ofman, R.; Baumgartner, M.R.; Ballhausen, D.; Yamaguchi, S.; Duran, M.; Wanders, R.J. Clinical, biochemical, and molecular findings in three patients with 3-hydroxyisobutyric aciduria (2006), Mol. Genet. Metab., 87, 243-248.
[Murin 2008] Murin, R.; Schaer, A.; Kowtharapu, B.S.; Verleysdonk, S.; Hamprecht, B. Expression of 3-hydroxyisobutyrate dehydrogenase in cultured neural cells (2008), J. Neurochem., 105, 1176-1186.
[Yao 2009] Yao, T.; Xu, L.; Ying, H.; Huang, H.; Yan, M. The catalytic property of 3-hydroxyisobutyrate dehydrogenase from Bacillus cereus on 3-hydroxypropionate (2009), Appl. Biochem. Biotechnol., 160, 694-703.
[Tasi 2013] Tasi, Y.C.; Chao, H.C.; Chung, C.L.; Liu, X.Y.; Lin, Y.M.; Liao, P.C.; Pan, H.A.; Chiang, H.S.; Kuo, P.L.; Lin, Y.H. Characterization of 3-hydroxyisobutyrate dehydrogenase, HIBADH, as a sperm-motility marker (2013), J. Assist. Reprod. Genet., 30, 505-512.
[Park 2016] Park, S.C.; Kim, P.H.; Lee, G.S.; Kang, S.G.; Ko, H.J.; Yoon, S.I. Structural and biochemical characterization of the Bacillus cereus 3-hydroxyisobutyrate dehydrogenase (2016), Biochem. Biophys. Res. Commun., 474, 522-527.
[Lee 2014] Lee, P.; Raj, S.; Zhou, S.; Ashok, S.; Edwardraja, S.; Park, S. 3-Hydroxyisobutyrate dehydrogenase-I from Pseudomonas denitrificans ATCC 13867 degrades 3-hydroxypropionic acid (2014), Biotechnol. Bioprocess Eng., 19, 1-7.
[Zhou 2013] Zhou, S.; Mohan Raj, S.; Ashok, S.; Edwardraja, S.; Lee, S.G.; Park, S. Cloning, expression and characterization of 3-hydroxyisobutyrate dehydrogenase from Pseudomonas denitrificans ATCC 13867 (2013), PLoS ONE, 8, e62666.
[Srikalaivani 2018] Srikalaivani, R.; Singh, A.; Vijayan, M.; Surolia, A. Structure, interactions and action of Mycobacterium tuberculosis 3-hydroxyisobutyric acid dehydrogenase (2018), Biochem. J., 475, 2457-2471 .
[Schertl 2017] Schertl, P.; Danne, L.; Braun, H.P. 3-Hydroxyisobutyrate dehydrogenase is involved in both, valine and isoleucine degradation in Arabidopsis thaliana (2017), Plant Physiol., 175, 51-61 .